Pathway: coenzyme F420 biosynthesis
Organism: Mycobacterium tuberculosis (strain KZN 1435 / MDR)

Class: Cofactor biosynthesis

Member: Phosphoenolpyruvate guanylyltransferase, gene fbiD (TBMG_00986), UniProt C6DW66, EC 2.7.7.105
  phosphoenolpyruvate + GTP + H(+) = enolpyruvoyl-2-diphospho-5'-guanosine + diphosphate [RHEA:30519]
  Evidence for the pathway: by sequence model
